Congenital heart defects, multiple type
KEGG disease H02199
Category: Congenital malformation

Congenital heart defects (CHTD) are the most common major developmental anomalies and the most frequent cause for perinatal mortality, but their etiology remains often obscure. It is generally understood that abnormal cardiovascular development during embryogenesis may be attributed to an aberrant biological process that is heterogeneous and complex, with both environmental and genetic risk factors involved.

Genes:
(CHTD1) ZIC3 (Zic family zinc finger 3)
(CHTD2) TAB2 (TGF-beta activated kinase 1 (MAP3K7) binding protein 2)
(CHTD4) NR2F2 (nuclear receptor subfamily 2 group F member 2)
(CHTD5) GATA5 (GATA binding protein 5)
(CHTD6) GDF1 (growth differentiation factor 1)
(CHTD7) FLT4 (fms related receptor tyrosine kinase 4)
(CHTD8) SMAD2 (SMAD family member 2)
(CHTD9) PLXND1 (plexin D1)

Classification:
Human diseases in ICD-11 classification > 20 Developmental anomalies > Structural developmental anomalies primarily affecting one body system > Structural developmental anomalies of the circulatory system > Structural developmental anomaly of heart or great vessels > LA8Y  Other specified structural developmental anomaly of heart or great vessels

Cross-references:
ICD-11: LA8Y
MeSH: D006330
OMIM: 306955 614980 615779 617912 613854 618780 619657 620294

References:
Ware SM et al. Identification and functional analysis of ZIC3 mutations in heterotaxy and related congenital heart defects. Am J Hum Genet 74:93-105 (2004) PMID:14681828 [CHTD1]
Thienpont B et al. Haploinsufficiency of TAB2 causes congenital heart defects in humans. Am J Hum Genet 86:839-49 (2010) PMID:20493459 [CHTD2]
Al Turki S et al. Rare variants in NR2F2 cause congenital heart defects in humans. Am J Hum Genet 94:574-85 (2014) PMID:24702954 [CHTD4]
Jiang JQ et al. Prevalence and spectrum of GATA5 mutations associated with congenital heart disease. Int J Cardiol 165:570-3 (2013) PMID:23031282 [CHTD5]
Karkera JD et al. Loss-of-function mutations in growth differentiation factor-1 (GDF1) are associated with congenital heart defects in humans. Am J Hum Genet 81:987-94 (2007) PMID:17924340 [CHTD6]
Reuter MS et al. Haploinsufficiency of vascular endothelial growth factor related signaling genes is associated with tetralogy of Fallot. Genet Med 21:1001-1007 (2019) PMID:30232381 [CHTD7]
Zaidi S et al. De novo mutations in histone-modifying genes in congenital heart disease. Nature 498:220-3 (2013) PMID:23665959 [CHTD8]
Ta-Shma A et al. Isolated truncus arteriosus associated with a mutation in the plexin-D1 gene. Am J Med Genet A 161A:3115-20 (2013) PMID:24254849 [CHTD9]
